A mathematical model

Component membrane
  values: V = -69.8366 millivolt, R = 8314.47 millijoule per mole kelvin, T = 308 kelvin, F = 96485.3 coulomb per mole, Cm = 5e-05 nanoF, stim_start = 0.1 second, stim_end = 100000 second, stim_period = 1 second, stim_duration = 0.0008 second, stim_amplitude = -2 picoA
  i_Stim = {stim_amplitude if time >= stim_start and time <= stim_end and time - stim_start - floor((time - stim_start) / stim_period) * stim_period <= stim_duration; otherwise 0}
  d(V)/dtime = (-1) / Cm * (i_Kr + i_Ks + i_Na + i_Ca_L + i_Ca_T + i_to + i_K1 + i_B_Na + i_B_Ca + i_B_Cl + i_p + i_CaP + i_NaCa + i_Stim)
Component sodium_current
  values: P_Na = 1.4e-06 nanolitre per second
  E_Na = R * T / F * ln(Na_c / Na_i)
  i_Na = P_Na * m^3 * (0.635 * h1 + 0.365 * h2) * Na_c * V * F^2 / (R * T) * (exp((V - E_Na) * F / (R * T)) - 1) / (exp(V * F / (R * T)) - 1)
Component sodium_current_m_gate
  values: m = 0.01309
  E0_m = V + 44.4
  alpha_m = (-460) * E0_m / (exp(E0_m / (-12.673)) - 1)
  beta_m = 18400 * exp(E0_m / (-12.673))
  d(m)/dtime = alpha_m * (1 - m) - beta_m * m
Component sodium_current_h1_gate
  values: h1 = 0.706
  alpha_h = 44.9 * exp((V + 66.9) / (-5.57))
  beta_h = 1491 / (1 + 323.3 * exp((V + 94.6) / (-12.9)))
  h_infinity = alpha_h / (alpha_h + beta_h)
  tau_h1 = 0.03 / (1 + exp((V + 40) / 6)) + 0.00035
  d(h1)/dtime = (h_infinity - h1) / tau_h1
Component sodium_current_h2_gate
  values: h2 = 0.61493
  tau_h2 = 0.12 / (1 + exp((V + 60) / 2)) + 0.00295
  d(h2)/dtime = (h_infinity - h2) / tau_h2
Component L_type_Ca_channel
  values: g_Ca_L = 0.004 nanoS, E_Ca_app = 60 millivolt
  d_prime = 1 / (1 + exp((V - 33) / (-12)))
  i_Ca_L = g_Ca_L * open_prob * driving_term_ohmic
  open_prob = d_L * f_L + d_prime
  driving_term_ohmic = V - E_Ca_app
Component L_type_Ca_channel_d_L_gate
  values: d_L = 3e-05
  E0_alpha_d_L = V + 35
  E0_beta_d_L = V - 5
  alpha_d_L = (-16.72) * E0_alpha_d_L / (exp(E0_alpha_d_L / (-2.5)) - 1) + (-50) * V / (exp(V / (-4.808)) - 1)
  beta_d_L = 4.48 * E0_beta_d_L / (exp(E0_beta_d_L / 2.5) - 1)
  d_L_infinity = 1 / (1 + exp((V + 0.95) / (-6.6)))
  tau_d_L = 1 / (alpha_d_L + beta_d_L)
  d(d_L)/dtime = (d_L_infinity - d_L) / tau_d_L
Component L_type_Ca_channel_f_L_gate
  values: f_L = 0.99981
  E0_f_L = V + 28
  alpha_f_L = 8.49 * E0_f_L / (exp(E0_f_L / 4) - 1)
  beta_f_L = 67.922 / (1 + exp(E0_f_L / (-4)))
  f_L_infinity = alpha_f_L / (alpha_f_L + beta_f_L)
  x_f = (V + 37.427) / 20.213
  tau_f_L = 0.211 * exp((-x_f) * x_f) + 0.015
  d(f_L)/dtime = (f_L_infinity - f_L) / tau_f_L
Component T_type_Ca_channel
  values: g_Ca_T = 0.006 nanoS, E_Ca_T = 38 millivolt
  i_Ca_T = g_Ca_T * d_T * f_T * (V - E_Ca_T)
Component T_type_Ca_channel_d_T_gate
  values: d_T = 0.00046
  E0_d_T = V + 23
  alpha_d_T = 674.173 * exp(E0_d_T / 30)
  beta_d_T = 674.173 * exp(E0_d_T / (-30))
  d_T_infinity = 1 / (1 + exp(E0_d_T / (-6.1)))
  tau_d_T = 1 / (alpha_d_T + beta_d_T)
  d(d_T)/dtime = (d_T_infinity - d_T) / tau_d_T
Component T_type_Ca_channel_f_T_gate
  values: f_T = 0.30752
  E0_f_T = V + 75
  alpha_f_T = 9.637 * exp(E0_f_T / (-83.333))
  beta_f_T = 9.637 * exp(E0_f_T / 15.385)
  f_T_infinity = alpha_f_T / (alpha_f_T + beta_f_T)
  tau_f_T = 1 / (alpha_f_T + beta_f_T)
  d(f_T)/dtime = (f_T_infinity - f_T) / tau_f_T
Component Ca_independent_transient_outward_K_current
  values: g_to = 0.050002 nanoS
  E_K = R * T / F * ln(K_c / K_i)
  i_to = g_to * r * (0.59 * s1^3 + 0.41 * s2^3) * (0.6 * s3^6 + 0.4) * (V - E_K)
Component Ca_independent_transient_outward_K_current_r_gate
  values: r = 6e-05
  alpha_r = 386.6 * exp(V / 12)
  beta_r = 8.011 * exp(V / (-7.2))
  r_infinity = 1 / (1 + exp((V + 15) / (-5.633)))
  tau_r = 1 / (alpha_r + beta_r) + 0.0004
  d(r)/dtime = (r_infinity - r) / tau_r
Component Ca_independent_transient_outward_K_current_s1_gate
  values: s1 = 0.5753
  s1_infinity = 1 / (1 + exp((V + 28.29) / 7.06))
  tau_s1 = 0.5466 / (1 + exp((V + 32.8) / 0.1)) + 0.0204
  d(s1)/dtime = (s1_infinity - s1) / tau_s1
Component Ca_independent_transient_outward_K_current_s2_gate
  values: s2 = 0.39871
  s2_infinity = 1 / (1 + exp((V + 28.29) / 7.06))
  tau_s2 = 5.75 / (1 + exp((V + 32.8) / 0.1)) + 0.45 / (1 + exp((V - 13.54) / (-13.97)))
  d(s2)/dtime = (s2_infinity - s2) / tau_s2
Component Ca_independent_transient_outward_K_current_s3_gate
  values: s3 = 0.57363
  s3_infinity = (1 / (1 + exp((V + 50.67) / 27.38)) + 0.666) / 1.666
  tau_s3 = 7.5 / (1 + exp((V + 23) / 0.5)) + 0.5
  d(s3)/dtime = (s3_infinity - s3) / tau_s3
Component delayed_rectifier_K_current
  values: g_Ks = 0.0025 nanoS, g_Kr = 0.0035 nanoS
  i_Ks = g_Ks * z * (V - E_K)
  i_Kr = g_Kr * p_a * p_i * (V - E_K)
Component delayed_rectifier_K_current_z_gate
  values: z = 0.02032
  alpha_z = 1.66 * exp(V / 69.452)
  beta_z = 0.3 * exp(V / (-21.826))
  z_infinity = 1 / (1 + exp((V - 0.9) / (-13.8)))
  tau_z = 1 / (alpha_z + beta_z) + 0.06
  d(z)/dtime = (z_infinity - z) / tau_z
Component delayed_rectifier_K_current_pa_gate
  values: p_a = 0.00016
  alpha_p_a = 9 * exp(V / 25.371)
  beta_p_a = 1.3 * exp(V / (-13.026))
  p_a_infinity = 1 / (1 + exp((V + 5.1) / (-7.4)))
  tau_p_a = 1 / (alpha_p_a + beta_p_a)
  d(p_a)/dtime = (p_a_infinity - p_a) / tau_p_a
Component delayed_rectifier_K_current_pi_gate
  values: p_i = 0.76898
  alpha_p_i = 100 * exp(V / (-54.645))
  beta_p_i = 656 * exp(V / 106.157)
  p_i_infinity = 1 / (1 + exp((V + 47.3921) / 18.6603))
  tau_p_i = 1 / (alpha_p_i + beta_p_i)
  d(p_i)/dtime = (p_i_infinity - p_i) / tau_p_i
Component inward_rectifier
  values: g_K1 = 0.005088 nanoS, KmK1 = 0.59 millimolar, steepK1 = 1.393, shiftK1 = -3.6 millivolt
  i_K1 = g_K1 * (V - E_K) * (K_c / (K_c + KmK1))^3 * 1 / (1 + exp(steepK1 * F * (V - E_K - shiftK1) / (R * T)))
Component background_currents
  values: g_B_Na = 6.4e-05 nanoS, g_B_Ca = 3.1e-05 nanoS, g_B_Cl = 0.00012 nanoS
  E_Ca = R * T / (2 * F) * ln(Ca_c / Ca_i)
  E_Cl = R * T / F * ln(Cl_i / Cl_c)
  E_B_Cl = E_Cl - 0.49 * (E_Cl + 30.59)
  i_B_Na = g_B_Na * (V - E_Na)
  i_B_Ca = g_B_Ca * (V - E_Ca)
  i_B_Cl = g_B_Cl * (V - E_B_Cl) * (1 + exp((V - (E_Cl + 36.95)) / 74.514))
Component sodium_potassium_pump
  values: k_NaK_K = 1 millimolar, k_NaK_Na = 11 millimolar, i_NaK_max = 0.06441 picoA
  i_p = i_NaK_max * K_c / (K_c + k_NaK_K) * Na_i^1.5 / (Na_i^1.5 + k_NaK_Na^1.5) * 1.6 / (1.5 + exp((V + 60) / (-40)))
Component sarcolemmal_calcium_pump_current
  values: i_CaP_max = 0.009509 picoA, k_CaP = 0.0002 millimolar
  i_CaP = i_CaP_max * Ca_i / (Ca_i + k_CaP)
Component Na_Ca_ion_exchanger_current
  values: k_NaCa = 2e-05 picoA per millimolar 4, d_NaCa = 0.0003 per millimolar 4, gamma = 0.45
  i_NaCa = k_NaCa * (Na_i^3 * Ca_c * exp(gamma * F * V / (R * T)) - Na_c^3 * Ca_i * exp((gamma - 1) * V * F / (R * T))) / (1 + d_NaCa * (Na_c^3 * Ca_i + Na_i^3 * Ca_c) * (1 + Ca_i / 0.0069))
Component intracellular_ion_concentrations
  values: Na_i = 8.4 millimolar, Ca_i = 7.305e-05 millimolar, K_i = 100 millimolar, Cl_i = 30 millimolar, Vol_i = 1.26e-05 nanolitre, Vol_Ca = 5.884e-06 nanolitre
  d(Na_i)/dtime = (-(i_Na + i_B_Na + 3 * i_p + 3 * i_NaCa)) / (Vol_i * F)
  d(K_i)/dtime = (-(i_to + i_K1 + i_Kr + i_Ks - 2 * i_p)) / (Vol_i * F)
  d(Ca_i)/dtime = (-(i_Ca_L + i_Ca_T + i_B_Ca + i_CaP - 2 * i_NaCa + i_up - i_rel)) / (2 * Vol_Ca * F) - (0.08 * dOTCdt + 0.16 * dOTMgCdt + 0.045 * dOCdt)
Component intracellular_Ca_buffering
  values: O_C = 0.02981, O_TC = 0.01442, O_TMgC = 0.23532, O_TMgMg = 0.67476, Mg_i = 2.5 millimolar
  dOCdt = 200000 * Ca_i * (1 - O_C) - 476 * O_C
  d(O_C)/dtime = dOCdt
  dOTCdt = 78400 * Ca_i * (1 - O_TC) - 392 * O_TC
  d(O_TC)/dtime = dOTCdt
  dOTMgCdt = 200000 * Ca_i * (1 - O_TMgC - O_TMgMg) - 6.6 * O_TMgC
  d(O_TMgC)/dtime = dOTMgCdt
  d(O_TMgMg)/dtime = 2000 * Mg_i * (1 - O_TMgC - O_TMgMg) - 666 * O_TMgMg
Component cleft_space_ion_concentrations
  values: Na_c = 140 millimolar, Ca_c = 2.5 millimolar, K_c = 5 millimolar, Cl_c = 132 millimolar
Component Ca_handling_by_the_SR
  values: I_up_max = 2.8 picoA, k_cyca = 0.0003 millimolar, k_srca = 0.5 millimolar, k_xcs = 0.4, alpha_rel = 200 picoA per millimolar, Ca_rel = 0.59984 millimolar, Ca_up = 0.64913 millimolar, Vol_up = 3.969e-07 nanolitre, Vol_rel = 4.41e-08 nanolitre, O_Calse = 0.41837, F1 = 0.21603, F2 = 0.00205, F3 = 0.68492, tau_tr = 0.01 second, k_rel = 0.0003 millimolar, k_F3 = 0.815 per second
  d(O_Calse)/dtime = 480 * Ca_rel * (1 - O_Calse) - 400 * O_Calse
  d(Ca_rel)/dtime = (i_tr - i_rel) / (2 * Vol_rel * F) - 31 * d(O_Calse)/dtime
  d(Ca_up)/dtime = (i_up - i_tr) / (2 * Vol_up * F)
  d(F1)/dtime = k_F3 * F3 - r_act * F1
  d(F2)/dtime = r_act * F1 - r_inact * F2
  d(F3)/dtime = F2 * r_inact - k_F3 * F3
  r_act = 203.8 * exp(0.08 * (V - 40)) + 203.8 * (Ca_i / (Ca_i + k_rel))^4
  r_inact = 33.96 + 339.6 * (Ca_i / (Ca_i + k_rel))^4
  i_up = I_up_max * (Ca_i / k_cyca - k_xcs^2 * Ca_up / k_srca) / ((Ca_i + k_cyca) / k_cyca + k_xcs * (Ca_up + k_srca) / k_srca)
  i_tr = (Ca_up - Ca_rel) * 2 * F * Vol_rel / tau_tr
  i_rel = alpha_rel * (F2 / (F2 + 0.25))^2 * (Ca_rel - Ca_i)

This is Model Status (CellML model, repository CardiacModelling/ical-model-review).

Publication: PMID 8897964

This model runs in OpenCell and COR and reproduce the published results. The units have been checked and they are consistent.
ABSTRACT: We have developed a mathematical model of the rabbit atrial myocyte and have used it in an examination of the ionic basis of the atrial action potential. Available biophysical data have been incorporated into the model to quantify the specific ultrastructural morphology, intracellular ion buffering, and time- and voltage-dependent currents and transport mechanisms of the rabbit atrial cell. When possible, mathematical expressions describing ionic currents identified in rabbit atrium are based on whole cell voltage-clamp data from enzymatically isolated rabbit atrial myocytes. This membrane model is coupled to equations describing Na+, K+, and Ca2+ homeostasis, including the uptake and release of Ca2+ by the sarcoplasmic reticulum and Ca2+ buffering. The resulting formulation can accurately simulate the whole cell voltage-clamp data on which it is based and provides fits to a family of rabbit atrial cell action potentials obtained at 35 degrees C over a range of stimulus rates (0.2-3.0 Hz). The model is utilized to provide a qualitative prediction of the intracellular Ca2+ concentration transient during the action potential and to illustrate the interactions between membrane currents that underlie repolarization in the rabbit atrial myocyte.
The original paper reference is cited below:
A model of the action potential and underlying membrane currents in a rabbit atrial cell, D. S. Lindblad, C. R. Murphey, J. W. Clark and W. R. Giles, 1996, American Journal of Physiology, 271, H1666-H1696. PubMed ID: 8897964.